MNXR194215: thioglycine synthase

Reaction: glycyl-[methyl-coenzyme M reductase] + hydrogen sulfide + ATP = thioglycyl-[methyl-coenzyme M reductase] + ADP + phosphate
Not balanced or not checked.
Compounds:
- glycyl-[methyl-coenzyme M reductase] (MNXM1135000; rheaG:16535)
- hydrogen sulfide (MNXM1366460; chebi:29919), HS, charge -1, SMILES [H][S-]
- ATP (MNXM3; chebi:30616), C10H12N5O13P3, charge -4, SMILES NC1=NC=NC2=C1N=CN2[C@@H]1O[C@H](COP(=O)([O-])OP(=O)([O-])OP(=O)([O-])[O-])[C@@H](O)[C@H]1O
- thioglycyl-[methyl-coenzyme M reductase] (MNXM1135001; rheaG:16536)
- ADP (MNXM40333; chebi:456216), C10H12N5O10P2, charge -3, SMILES NC1=NC=NC2=C1N=CN2[C@@H]1O[C@H](COP(=O)([O-])OP(=O)([O-])[O-])[C@@H](O)[C@H]1O
- phosphate (MNXM9; chebi:43474), HO4P, charge -2, SMILES [H]OP(=O)([O-])[O-]
EC numbers: 6.2.2.1 (thioglycine synthase)

The same reaction in each source database:
- Rhea 64160: glycyl-[methyl-coenzyme M reductase] + hydrogen sulfide + ATP = thioglycyl-[methyl-coenzyme M reductase] + ADP + phosphate
